Pathway: glycosylphosphatidylinositol-anchor biosynthesis
Organism: Leishmania mexicana

Class: Glycolipid biosynthesis

Member: Dolichol-phosphate mannosyltransferase, gene dpms, UniProt O96795, EC 2.4.1.83
  a di-trans,poly-cis-dolichyl phosphate + GDP-alpha-D-mannose => a di-trans,poly-cis-dolichyl beta-D-mannosyl phosphate + GDP [RHEA:21184] PMID:11689705
  Cofactors: Mg(2+), Mn(2+)
  Location: Endoplasmic reticulum membrane; Single-pass membrane protein
  Function: Transfers mannose from GDP-mannose to dolichol monophosphate to form dolichol phosphate mannose (Dol-P-Man) (PubMed:11689705). Dol-P-Man is the mannosyl donor for the first mannose of the lipophosphoglycan (LPG) core sequence, three mannose residues of the trimannose backbone of the protein glycosylphosphatidylinositol (GPI) anchors, and the first two mannoses of the glycoinositolphospholipids (GIPLs) (Probable). Involved in the biosynthesis of mannose-containing glycoconjugates including LPGs, GPI-anchored proteins and GIPLs (PubMed:11689705).
  Evidence for the pathway: curator inference (PMID:10329621, PMID:11689705)
